Regulation of APC/C activators between G1/S and early anaphase

Organism: Homo sapiens
Source: Reactome R-HSA-176408; GO: regulation of anaphase-promoting complex-dependent catabolic process (GO:1905784)

Parent pathway: APC/C-mediated degradation of cell cycle proteins
Sub-pathways:
- Phosphorylation of Emi1
- SCF-beta-TrCP mediated degradation of Emi1
- Inhibition of the proteolytic activity of APC/C required for the onset of anaphase by mitotic spindle checkpoint components

The APC/C is activated by either Cdc20 or Cdh1. While both activators associate with the APC/C, they do so at different points in the cell cycle and their binding is regulated differently (see Zachariae and Nasmyth, 1999). Cdc20, whose protein levels increase as cells enter into mitosis and decrease upon mitotic exit, only associates with the APC/C during M phase. Cdh1 associates with the APC/C in G1. This interaction is inhibited at other times by Cdk1 phosphorylation.
References, PMID: 16508672, 12049731, 10465783, 15678131, 12208841

Steps, following the curated links (steps without a link are placed after those that make their inputs):

Step 1. Association of Cyclin A:Cdk2 with Cdh1
Cyclin A-Cdk2 prevents unscheduled APC reactivation during S phase by binding and subsequently phosphorylating Cdh1. Phosphorylation-dependent dissociation of the Cdh1-activating subunit inhibits the APC/C.
Cdh1:phospho-APC/C complex + CCNA:p-T160-CDK2 -> Cyclin A:phospho-Cdk(Thr 160):Cdh1:phosho-APC/C complex
Compartment: nucleoplasm
Where:
  Cdh1:phospho-APC/C complex = complex of FZR1, phosphorylated anaphase promoting complex (APC/C)
  phosphorylated anaphase promoting complex (APC/C) = complex of UBE2D1, UBE2E1, CDC27, ANAPC7, UBE2S, ANAPC2, ANAPC11, ANAPC15, ANAPC5, CDC23, ANAPC10, ANAPC16, CDC16, Cdc26, ANAPC4, UBE2C, ANAPC1
  CCNA:p-T160-CDK2 = complex of p-T160-CDK2, CCNA
  p-T160-CDK2: with O-phospho-L-threonine at 160
  CCNA = any of CCNA1, CCNA2
  Cyclin A:phospho-Cdk(Thr 160):Cdh1:phosho-APC/C complex = complex of Cdh1:phospho-APC/C complex, CCNA:p-T160-CDK2
References, PMID: 11340163
Follows, from another pathway: CAK-mediated phosphorylation of Cyclin A:Cdk2 (in Cyclin A:Cdk2-associated events at S phase entry)
Followed by: step 2

Step 2. Phosphorylation of Cdh1 by Cyclin A:Cdk2
At the G1/S transition, the Cdh1 subunit of the APC:Cdh1 complex is phosphorylated by Cyclin A:Cdk2 and dissociates from APC/C. This inactivates APC/C and permits the accumulation of cell cycle proteins required for DNA synthesis and entry into mitosis.
Cyclin A:phospho-Cdk(Thr 160):Cdh1:phosho-APC/C complex + ATP -> ADP + Cyclin A:phospho-Cdk2(Thr 160):phospho-Cdh1:phospho-APC/C complex
Compartment: nucleoplasm
Catalyst: Cyclin A:phospho-Cdk(Thr 160):Cdh1:phosho-APC/C complex, cyclin-dependent protein serine/threonine kinase activity (active unit: p-T160-CDK2) (EC 2.7.11.22)
Where:
  Cyclin A:phospho-Cdk2(Thr 160):phospho-Cdh1:phospho-APC/C complex = complex of phospho-Cdh1:phospho-APC/C complex, CCNA:p-T160-CDK2
  phospho-Cdh1:phospho-APC/C complex = complex of phosphorylated anaphase promoting complex (APC/C), p-FZR1
  p-FZR1: with phosphorylated residue
References, PMID: 10548110
Followed by: step 3
Leads on, in another pathway, to: Dephosphorylation of phospho-Cdh1 (in Conversion from APC/C:Cdc20 to APC/C:Cdh1 in late anaphase)

Step 3. Dissociation of phospho-Cdh1 from the APC/C complex
Following its phosphorylation, Cdh1 dissociates from the APC/C, rendering the APC/C inactive. This allows the stabilization of proteins required for subsequent cell cycle progression.
phospho-Cdh1:phospho-APC/C complex -> phosphorylated anaphase promoting complex (APC/C) + p-FZR1
Compartment: nucleoplasm
References, PMID: 10548110

Step 4. Association of Emi1 with Cdc20
In addition to its association with Cdh1 in G1 phase, Emi1 further contributes the inactivation of the APC/C between G2 and prophase by associating with another APC/C activator, Cdc20.
FBXO5 + CDC20 -> Emi1:Cdc20 complex
Compartment: nucleoplasm
Where:
  Emi1:Cdc20 complex = complex of FBXO5, CDC20
References, PMID: 14743218, 11988738
Followed by: Phosphorylation of Emi1
Leads on, in another pathway, to: Phosphorylation of the Emi1 DSGxxS degron by Cyclin B:Cdc2 (in Phosphorylation of Emi1); Phosphorylation of the Emi1 DSGxxS degron by Plk1 (in Phosphorylation of Emi1)

Step 5. Association of Emi1 with Cdh1
Emi1 promotes the accumulation of Cyclin A and entry into S phase by associating with and inhibiting the APC/C:Cdh1 complex at G1/S.
FBXO5 + Cdh1 -> Emi1:Cdh1 complex
Compartment: nucleoplasm
Where:
  Cdh1 = any of p-FZR1, FZR1
  Emi1:Cdh1 complex = complex of FBXO5, Cdh1
References, PMID: 11988738
Followed by: Phosphorylation of Emi1
Leads on, in another pathway, to: Phosphorylation of the Emi1 DSGxxS degron by Cyclin B:Cdc2 (in Phosphorylation of Emi1); Phosphorylation of the Emi1 DSGxxS degron by Plk1 (in Phosphorylation of Emi1)

Step 6. Phosphorylation of Cdh1 by Cyclin B1:Cdc2
At the onset of mitosis, Cdh1 is phosphorylated by Cyclin B-Cdc2 resulting in a conformational change that prevents Cdh1 from activating the APC/C.
FZR1 + ATP -> ADP + p-FZR1
Compartment: nucleoplasm
Catalyst: CCNB1:p-T161-CDK1, cyclin-dependent protein serine/threonine kinase activity (EC 2.7.11.22)
Where:
  CCNB1:p-T161-CDK1 = complex of CCNB1, p-T161-CDK1
  p-T161-CDK1: with O-phospho-L-threonine at 161
References, PMID: 11598127
Follows, from another pathway: Dephosphorylation of nuclear Cyclin B1:phospho-Cdc2 (Thr 14, Tyr15) complexes by Cdc25 phosphatases (in Cyclin A/B1/B2 associated events during G2/M transition); SCF-mediated degradation of Emi1 (in SCF-beta-TrCP mediated degradation of Emi1)
Leads on, in another pathway, to: Dephosphorylation of phospho-Cdh1 (in Conversion from APC/C:Cdc20 to APC/C:Cdh1 in late anaphase)

Participating genes (sub-pathways included) (68): ADRM1, ANAPC1, ANAPC10, ANAPC11, ANAPC15, ANAPC16, ANAPC2, ANAPC4, ANAPC5, ANAPC7, BTRC, BUB1B, BUB3, CCNA1, CCNA2, CCNB1, CDC16, CDC20, CDC23, CDC26, CDC27, CDK1, CDK2, CUL1, FBXO5, FZR1, MAD2L1, PLK1, PSMA1, PSMA2, PSMA3, PSMA4, PSMA5, PSMA6, PSMA7, PSMB1, PSMB2, PSMB3, PSMB4, PSMB5, PSMB6, PSMB7, PSMC1, PSMC2, PSMC3, PSMC4, PSMC5, PSMC6, PSMD1, PSMD11, PSMD12, PSMD13, PSMD14, PSMD2, PSMD3, PSMD6, PSMD7, PSMD8, RPS27A, SEM1, SKP1, UBA52, UBB, UBC, UBE2C, UBE2D1, UBE2E1, UBE2S